Organism: Arabidopsis thaliana
Source: AraCyc PMN 17

Steps:
1. a (2R,3S,4S)-leucoanthocyanidin + 2-oxoglutarate + dioxygen => a (4S)-2,3-dehydroflavan-3,4-diol + succinate + CO2 + H2O (EC 1.14.20.4)
   no enzyme is linked to this step in the database
2. a (4S)-2,3-dehydroflavan-3,4-diol + H+ => an anthocyanidin with a 3-hydroxy group + H2O (spontaneous)
3. UDP-α-D-glucose + an anthocyanidin with a 3-hydroxy group => an anthocyanidin-3-O-β-D-glucoside + UDP + H+ (EC 2.4.1.115)
   enzyme: anthocyanidin 3-O-glucosyltransferase, encoded by AT2G18570, AT4G36770, AT2G18560, AT5G17040
   enzyme: UDP-glycosyltransferase 78D3, encoded by UGT78D3 (AT5G17030)
   enzyme: anthocyanidin 3-O-glucosyltransferase, encoded by UGT78D2 (AT5G17050); evidence: PMID 15807784, 17277900. Note: The At5g17050 gene has been found to encode a flavonoid 3-O-glucosyltransferase in Arabidopsis thaliana introducing a glucose group to the 3-position of the flavonoid C-ring. The gene was induced in response to plants overexpressing the PAP1 gene encoding an MYB transcription factor. Homozygote mutants bearing T-DNA insertions of the gene did not produce the protein and were found to contain significantly less anthocyanins than the wild type. The molecular function was confirmed by expressing recombinant proteins in E. coli. The enzyme accepted both anthocyanidins (cyanidin, pelargonidin and delphinidin) and flavonols (kaempferol, quercetin and myricetin) and converted them to the corresponding 3-O-glucosides. The enzyme also accepted flavonoids which have not been found in Arabidopsis (delphinidin, myricetin) [PMID 15807784]. The molecular function of At5g17050 as flavonoid/anthocyanin 3-O-glucosyltransferase was confirmed using the anthocyaninless1 (anl1) mutant of Arabidopsis which showed a dramatic loss of glucosylated anthocyanin. The gene At5g17050 was expressed in all tissues investigated such as rosette leaves, stems, flower buds and roots [PMID 17277900].

Genes (12): AT2G18570, AT4G36770, AT2G18560, UGT78D3, UGT78D2, AT5G17040, LDOX, AT4G16330, AT5G05600, AT3G11180, AT2G38240, AT4G22870

This is the pathway anthocyanin biosynthesis

Identifier: PWY-5125
Pathway class: Anthocyanin Biosynthesis
Linked pathways: leucopelargonidin and leucocyanidin biosynthesis; (2R,3S,4S)-leucopelargonidin -> leucopelargonidin and leucocyanidin biosynthesis; (2R,3S,4S)-leucocyanidin -> leucopelargonidin and leucocyanidin biosynthesis
References: PMID 11130659, 14561507, 16084717, 15282635, 12828368, 11960739, 11820759, 14552794, 16106293, 11796114, 16494872, 10074715, 11316805, 12240335, 15647808, 15807784, 8819318, 11743081, 3970546, 16464150, 15882656, 12586894, 10938372, 14675436, 11117881, 12789508, 15860424, 18779661

Summary:
Supporting evidence for this pathway in Arabidopsis thaliana col: Enzyme(s) that catalyzes one or more of the key reactions in this pathway were predicted in Arabidopsis thaliana col. Summary from MetaCyc: General Background Anthocyanins are water-soluble, secondary plant products that constitute a major subgroup (about 15 to 20%) of flavonoids. Almost all vascular plants possess basic anthocyanins such as pelargonidin-3-O-glucoside and cyaniding-3-O-glucoside (this pathway) responsible for the red to magenta coloration of flowers and fruits and delphinidin-3-O-glucoside (anthocyanin biosynthesis (delphinidin 3-O-glucoside)) introducing blue tones to the floral organs of plants [PMID 11130659]. Anthocyanins play important roles as pigments of flowers and fruits in numerous plants across the plant kingdom to attract insects for pollination and act as protectants against UV-B irradiation [PMID 14561507]. They also exhibit anti-oxidant activities and therefore may serve as potential anticancer [PMID 16084717] and anti-arteriosclerosis compounds in human health [PMID 15282635] [PMID 12828368] [PMID 11960739]. Anthocyanines constitute biological active metabolites that also modulate inter-species relationships being intimately connected with the co-existence of plants with, e.g. insects, mammals, and birds [PMID 11820759]. About This Pathway Enzymes: The crucial step in this pathway is the oxidation of leucoanthocyanidins to generate respective cyanidins. Despite of intensive research over the last years (e.g. [PMID 14552794] [PMID 16106293]) this enzymatic step is still not completely understood and requires further study. Anthocyanidin synthase (ANS), a 2-oxoglutarate iron-dependent oxygenase, catalyzes the penultimate step in the biosynthesis of the anthocyanin class of flavonoids [PMID 11796114]. Anthocyanidin synthase catalyzes the in vitro conversion of leucoanthocyanidins to dihydroflavonol and flavonol intermediates (cis- and trans-isoforms) and to a minor degree anthocyanidins. Moreover, the cyanidin synthase of the gymnosperm Ginkgo biloba (ANS/FLS) has been shown to have bifunctional properties and can also act as flavonol synthase (see flavonol biosynthesis), hence catalyzing key reactions in more than one pathway [PMID 18779661]. The formation of colored anthocyanidins such as pelargonidin and cyanidin from colorless leucoanthocyanidins (leucopelargonidin, leucocyanidin) was detected by the ANS-catalyzed reaction in the presence of ferrous ion, 2-oxoglutarate and ascorbate, being followed by acidification with HCI [PMID 10074715]. It has been shown that recombinant ANSs from several model plant species, snapdragon, petunia, torenia, and maize, catalyze the formation of anthocyanidins in vitro through a 2-oxoglutarate-dependent oxidation of corresponding leucoanthocyanidins [PMID 11316805]. Assuming that the site of initial oxidation is the same for anthocyanidin and dihydroflavonol formation, evidence is presented for initial oxidation at the C-3 position of the flavonoid C-ring and for two bifurcating steps during catalysis by anthocyanidin synthase [PMID 12240335]. It is assumed that the anthocyanidin synthase proceeds via stereospecific hydroxylation at the C-3 atom of the leucocyanidins which furthermore spontaneously dehydrate and finally form stable isomers, i.e. anthocyanidin pseudobase (3-flaven-2,3-diol). The other enzyme of the pathway, UDPG: flavonoid 3-O-glucosyltransferase (3-UGT) is considered as a final enzyme necessary for producing the earliest stable anthocyanin molecules in plant cells. Glucosylation is one of the most prominent modifications of compounds involved in plant secondary metabolism and often represents final steps within a pathway [PMID 15647808]. Flavonoid 3-O-glucosyltransferases catalyzing red to magenta colored anthocyanins have been identified in many plant genera such as Arabidopsis [PMID 15807784] and Gentiana [PMID 8819318]. Regulation: The flavonoid biosynthetic pathway belongs to one of the most intensely studied areas of plant secondary metabolism [PMID 11743081] and provides probably the best-investigated regulatory system in plants [PMID 15860424]. It has long been suggested that enzymes involved in the phenylpropanoid and flavonoid pathweay form multienzyme complexes that channel substrates towards required metabolic routes and entail a complex regulation [PMID 3970546]. Anthocyanin and proanthocyanin biosynthesis is basically regulated by transcription factors with MYB or helix-loop-helix (HLH) domains and a WD40 protein. Those proteins are able to mutually interact in response to the demand of the plant resulting in the activation of corresponding structural pigmentation genes [PMID 16464150] [PMID 15882656] [PMID 12586894]. Little is known so far what regulates the regulators, but light and plant hormones have been established to be central to the expression of anthocyanin biosynthetic genes [PMID 16464150]. Transport: Anthocyanins are known to be accumulated in vacuoles where the acidic environment finally causes the alteration from colorless to colored pigments. A growing body of evidence specifies that flavonoid synthesis takes place in the cytoplasm indicating that a transport step is involved in the overall biosynthesis scheme [PMID 16464150]. Genes encoding glutathione S-transferases (GST's) linked to the sequestration of anthocyanins into the tonoplast have been found in Petunia (AN9) [PMID 10938372], carnation [PMID 12789508] and Arabidopsis (TT19) [PMID 14675436]. Besides transporters that bind to certain anthocyanins and carry them to the vacuole special intravacuolar bodies, i.e. anthocyanic vacuolar inclusions (AVIs) have been found to be involved in the transport and/or accumulation of anthocyanins. They appear to serve as anthocyanin traps concentrating the pigments (preferentially anthocyanidin 3,5-diglycosides) to a proteinaceous matrix [PMID 11117881].
